A lipid-related gene of Arabidopsis thaliana (LIPID MAPS Proteome Database).

EC Number: 3.1.1.-
Similarity: Belongs to the 'GDSL' lipolytic enzyme family. {ECO:0000305}.
Subcellular Location: Secreted {ECO:0000305}.
BioCyc pathways: sinapate ester biosynthesis
GO function: hydrolase activity, acting on ester bonds (IEA)
GO process: lipid catabolic process (IEA)
GO component: extracellular region (IEA)
Domains: Lipase, GDSL

The entry described above is AT1G28610, GDSL esterase/lipase (Arabidopsis thaliana).